CNTN1
Organism: Gallus gallus
Protein name: Contactin-1

Ligands in cell-cell communication lists:
1. CNTN2 (Contactin-2): listed by ConnectomeDB2025; inferred from the human pair; PMID 12139915
2. L1CAM: listed by ConnectomeDB2025; inferred from the human pair; PMID 7595520
3. NCAM1 (Neural cell adhesion molecule 1): listed by ConnectomeDB2025; inferred from the human pair; PMID 12139915
4. PTPRZ1: listed by ConnectomeDB2025; inferred from the human pair; PMID 10103110, 20133774, 21969550, 7628014
5. TNC (Tenascin): listed by ConnectomeDB2025; inferred from the human pair; PMID 10103110
6. TNR (Tenascin-R): listed by ConnectomeDB2025; PMID 16899820